iBWG_1329: Purine and Pyrimidine Biosynthesis
Organism: Escherichia coli BW2952
26 reactions and 22 genes.

- 5-amino-1-(5-phospho-D-ribosyl)imidazole-4-carboxylate ⇌ 5-phosphoribosyl-5-carboxyaminoimidazole in the cytosol. Phosphoribosylaminoimidazole carboxylase (mutase rxn) (EC 5.4.99.18), encoded by BWG_RS02215.
- L-Aspartate + Carbamoyl phosphate → N-Carbamoyl-L-aspartate + H+ + Phosphate in the cytosol. Aspartate carbamoyltransferase (EC 2.1.3.2), encoded by (BWG_RS21870 and BWG_RS21875) or BWG_RS21875.
- (S)-Dihydroorotate + H2O ⇌ N-Carbamoyl-L-aspartate + H+ in the cytosol. Dihydroorotase (EC 3.5.2.3), encoded by BWG_RS05075.
- ATP + L-Glutamine + H2O + UTP → ADP + CTP + L-Glutamate + 2 H+ + Phosphate in the cytosol. CTP synthase (glutamine) (EC 6.3.4.2), encoded by BWG_RS13900.
- (S)-Dihydroorotate + Ubiquinone-8 → Orotate + Ubiquinol-8 in the cytosol. Dihydoorotic acid dehydrogenase (quinone8), encoded by BWG_RS04435.
- Orotidine 5'-phosphate + Diphosphate ⇌ Orotate + 5-Phospho-alpha-D-ribose 1-diphosphate in the cytosol. Orotate phosphoribosyltransferase (EC 2.4.2.10), encoded by BWG_RS18375.
- L-Glutamine + H2O + 5-Phospho-alpha-D-ribose 1-diphosphate → L-Glutamate + Diphosphate + 5-Phospho-beta-D-ribosylamine in the cytosol. Glutamine phosphoribosyldiphosphate amidotransferase (EC 2.4.2.14), encoded by BWG_RS11510.
- ATP + Glycine + 5-Phospho-beta-D-ribosylamine ⇌ ADP + N1-(5-Phospho-D-ribosyl)glycinamide + H+ + Phosphate in the cytosol. Phosphoribosylglycinamide synthase (EC 6.3.4.13), encoded by BWG_RS20265.
- 10-Formyltetrahydrofolate + N1-(5-Phospho-D-ribosyl)glycinamide ⇌ N2-Formyl-N1-(5-phospho-D-ribosyl)glycinamide + H+ + 5,6,7,8-Tetrahydrofolate in the cytosol. Phosphoribosylglycinamide formyltransferase (EC 2.1.2.2), encoded by BWG_RS12480.
- ATP + N2-Formyl-N1-(5-phospho-D-ribosyl)glycinamide + L-Glutamine + H2O → ADP + 2-(Formamido)-N1-(5-phospho-D-ribosyl)acetamidine + L-Glutamate + H+ + Phosphate in the cytosol. Phosphoribosylformylglycinamidine synthase (EC 6.3.5.3), encoded by BWG_RS12770.
- ATP + 2-(Formamido)-N1-(5-phospho-D-ribosyl)acetamidine → ADP + 5-amino-1-(5-phospho-D-ribosyl)imidazole + 2 H+ + Phosphate in the cytosol. Phosphoribosylaminoimidazole synthase (EC 6.3.3.1), encoded by BWG_RS12475.
- 5-amino-1-(5-phospho-D-ribosyl)imidazole + ATP + Bicarbonate → 5-phosphoribosyl-5-carboxyaminoimidazole + ADP + H+ + Phosphate in the cytosol. Phosphoribosylaminoimidazole carboxylase (EC 6.3.4.18), encoded by BWG_RS02210.
- 10-Formyltetrahydrofolate + 5-Amino-1-(5-Phospho-D-ribosyl)imidazole-4-carboxamide ⇌ 5-Formamido-1-(5-phospho-D-ribosyl)imidazole-4-carboxamide + 5,6,7,8-Tetrahydrofolate in the cytosol. Phosphoribosylaminoimidazolecarboxamide formyltransferase (EC 2.1.2.3), encoded by BWG_RS20270.
- H2O + IMP ⇌ 5-Formamido-1-(5-phospho-D-ribosyl)imidazole-4-carboxamide in the cytosol. IMP cyclohydrolase (EC 2.1.2.3, 3.5.4.10), encoded by BWG_RS20270.
- ATP + Formate + N1-(5-Phospho-D-ribosyl)glycinamide → ADP + N2-Formyl-N1-(5-phospho-D-ribosyl)glycinamide + H+ + Phosphate in the cytosol. GAR transformylase-T (EC 2.1.2.-), encoded by BWG_RS09155.
- (S)-Dihydroorotate + Menaquinone 8 → Menaquinol 8 + Orotate in the cytosol. Dihydroorotic acid (menaquinone-8), encoded by BWG_RS04435.
- H+ + Orotidine 5'-phosphate → CO2 + UMP in the cytosol. Orotidine-5'-phosphate decarboxylase (EC 4.1.1.23), encoded by BWG_RS06150.
- 5-amino-1-(5-phospho-D-ribosyl)imidazole-4-carboxylate + L-Aspartate + ATP → (S)-2-[5-Amino-1-(5-phospho-D-ribosyl)imidazole-4-carboxamido]succinate + ADP + H+ + Phosphate in the cytosol. Phosphoribosylaminoimidazolesuccinocarboxamide synthase (EC 6.3.2.6), encoded by BWG_RS12355.
- (S)-2-[5-Amino-1-(5-phospho-D-ribosyl)imidazole-4-carboxamido]succinate ⇌ 5-Amino-1-(5-Phospho-D-ribosyl)imidazole-4-carboxamide + Fumarate in the cytosol. Adenylosuccinate lyase (EC 4.3.2.2), encoded by BWG_RS05425.
- N6-(1,2-Dicarboxyethyl)-AMP ⇌ AMP + Fumarate in the cytosol. Adenylsuccinate lyase (EC 4.3.2.2), encoded by BWG_RS05425.
- (S)-Dihydroorotate + Fumarate → Orotate + Succinate in the cytosol. Fumarate dependent DHORD (EC 1.3.98.1), no gene assigned.
- 5-amino-1-(5-phospho-D-ribosyl)imidazole-4-carboxylate + L-Aspartate + ATP ⇌ (S)-2-[5-Amino-1-(5-phospho-D-ribosyl)imidazole-4-carboxamido]succinate + ADP + H+ + Phosphate in the cytosol. Phosphoribosylaminoimidazolesuccinocarboxamide synthase (EC 6.3.2.6), encoded by BWG_RS12355.
- L-Aspartate + GTP + IMP → N6-(1,2-Dicarboxyethyl)-AMP + GDP + 2 H+ + Phosphate in the cytosol. Adenylosuccinate synthase (EC 6.3.4.4), encoded by BWG_RS21535.
- GMP + 2 H+ + NADPH → IMP + NADP+ + Ammonium in the cytosol. GMP reductase (EC 1.7.1.7), encoded by BWG_RS00530.
- H2O + IMP + NAD+ → H+ + NADH + Xanthosine 5'-phosphate in the cytosol. IMP dehydrogenase (EC 1.1.1.205), encoded by BWG_RS12525.
- ATP + L-Glutamine + H2O + Xanthosine 5'-phosphate → AMP + L-Glutamate + GMP + 2 H+ + Diphosphate in the cytosol. GMP synthase (EC 6.3.5.2), encoded by BWG_RS12520.

Genes: BWG_RS05425, BWG_RS21535, BWG_RS20270, BWG_RS02210, BWG_RS02215, BWG_RS21870, BWG_RS21875, BWG_RS13900, BWG_RS04435, BWG_RS05075, BWG_RS12480, BWG_RS09155, BWG_RS00530, BWG_RS11510, BWG_RS12520, BWG_RS12525, BWG_RS06150, BWG_RS18375, BWG_RS20265, BWG_RS12475, BWG_RS12355, BWG_RS12770